Iofendylate (INN)
KEGG drug D04583
Also called: Iophendylate; Pantopaque (TN)

## Efficacy
* Diagnostic aid (radiopaque medium)

## Classification
* Anatomical Therapeutic Chemical (ATC) classification > V VARIOUS > V08 CONTRAST MEDIA > V08A X-RAY CONTRAST MEDIA, IODINATED > V08AD Non-watersoluble X-ray contrast media > V08AD04 Iofendylate

## Comment
* ATC code: V08AD04

## Cross-references
* CAS: 1320-11-2
* PubChem: 47206427
